11beta-hydroxysteroid:NADP+ 11-oxidoreductase
KEGG reaction R03203

## Equation
11beta-Hydroxysteroid + NADP+ <=> 11-Oxosteroid + NADPH + H+

## Compounds
  NADPH (C00005, C21H30N7O17P3)
  NADP+ (C00006, C21H29N7O17P3)
  H+ (C00080, H)
  11beta-Hydroxysteroid (C01058)
  11-Oxosteroid (C01985)

## Substrate-product pairs
  NADPH / NADP+ (RC00001)

## Enzymes
  11beta-hydroxysteroid dehydrogenase (EC 1.1.1.146)

## Cross-references
  RHEA: 11391
